Pathway: iron-sulfur cluster biosynthesis
Organism: Vibrio cholerae serotype O1 (strain M66-2)

Class: Cofactor biosynthesis

Member: Cysteine desulfurase IscS, gene iscS (VCM66_0706), UniProt C3LT01, EC 2.8.1.7
  (sulfur carrier)-H + L-cysteine = (sulfur carrier)-SH + L-alanine [RHEA:43892]
  Cofactors: pyridoxal 5'-phosphate
  Location: Cytoplasm
  Evidence for the pathway: by sequence model
